Organism: Stenotrophomonas maltophilia (strain K279a)

Sub-pathway: CMP-3-deoxy-D-manno-octulosonate from 3-deoxy-D-manno-octulosonate and CTP
Step 1 of 1: 3-deoxy-manno-octulosonate cytidylyltransferase, gene kdsB (Smlt1642), UniProt B2FK23, EC 2.7.7.38
  3-deoxy-alpha-D-manno-oct-2-ulosonate + CTP = CMP-3-deoxy-beta-D-manno-octulosonate + diphosphate [RHEA:23448]
  Location: Cytoplasm
  Function: Activates KDO (a required 8-carbon sugar) for incorporation into bacterial lipopolysaccharide in Gram-negative bacteria.
  Evidence for the pathway: by sequence model

Pathway: CMP-3-deoxy-D-manno-octulosonate biosynthesis (nucleotide-sugar biosynthesis) in Stenotrophomonas maltophilia (strain K279a).
